Phenolsulfonic acid (JAN)
KEGG drug D01403
Also called: p-Phenolsulfonic acid

Properties
Formula: C6H6O4S
Exact mass: 173.9987
Mol weight: 174.1744

Efficacy
Solvent

Comment
Same as: C12849

Cross-references
CAS: 98-67-9
PubChem: 7848466
ChEBI: 32354
LigandBox: D01403
NIKKAJI: J4.956E
